L-lysine degradation via saccharopine pathway in Cupriavidus necator (strain ATCC 17699 / DSM 428 / KCTC 22496 / NCIMB 10442 / H16 / Stanier 337) (Ralstonia eutropha)

Class: Amino-acid degradation

Sub-pathway: glutaryl-CoA from L-lysine
Step 6 of 6: Dihydrolipoyllysine-residue succinyltransferase component of 2-oxoglutarate dehydrogenase complex, gene sucB (H16_A2324), UniProt P52993, EC 2.3.1.61
  N(6)-[(R)-dihydrolipoyl]-L-lysyl-[protein] + succinyl-CoA = N(6)-[(R)-S(8)-succinyldihydrolipoyl]-L-lysyl-[protein] + CoA [RHEA:15213]
  Cofactors: (R)-lipoate
  Function: E2 component of the 2-oxoglutarate dehydrogenase (OGDH) complex which catalyzes the second step in the conversion of 2-oxoglutarate to succinyl-CoA and CO(2).
